Organism: Homo sapiens
Location: Cell membrane; Single-pass type I membrane protein
General function: Involved in calcium ion binding
Specific function: Potential calcium-dependent cell-adhesion protein. May be involved in the establishment and maintenance of specific neuronal connections in the brain
Domains: Cadherin (PF00028), Cadherin_2 (PF08266)

Associated metabolites:
Calcium

Gene Ontology:
Component: cell part; membrane; plasma membrane
Function: ion binding; cation binding; metal ion binding; binding; calcium ion binding
Process: cellular process; cell adhesion; cell-cell adhesion; homophilic cell adhesion

References:
PMID 15489334, PMID 10380929

Protein: Protocadherin gamma-A5 (gene PCDHGA5, UniProt Q9Y5G8, HMDBP07914, locus 5q31); also called PCDH-gamma-A5